Organism: Vibrio vulnificus (strain YJ016)

Member: ADP-L-glycero-D-manno-heptose-6-epimerase, gene hldD (VV0327), UniProt Q7MPN6, EC 5.1.3.20
  ADP-D-glycero-beta-D-manno-heptose = ADP-L-glycero-beta-D-manno-heptose [RHEA:17577]
  Cofactors: NADP(+)
  Function: Catalyzes the interconversion between ADP-D-glycero-beta-D-manno-heptose and ADP-L-glycero-beta-D-manno-heptose via an epimerization at carbon 6 of the heptose.
Member: Bifunctional protein HldE, gene hldE (VV0582), UniProt Q7MNY3, EC 2.7.1.167, 2.7.7.70
  D-glycero-beta-D-manno-heptose 7-phosphate + ATP = D-glycero-beta-D-manno-heptose 1,7-bisphosphate + ADP + H(+) [RHEA:27473]
  D-glycero-beta-D-manno-heptose 1-phosphate + ATP + H(+) = ADP-D-glycero-beta-D-manno-heptose + diphosphate [RHEA:27465]
Member: 3-deoxy-D-manno-octulosonic acid kinase, gene kdkA (VV0297), UniProt Q7MPR5, EC 2.7.1.166
  an alpha-Kdo-(2->6)-lipid IVA + ATP = a 4-O-phospho-alpha-Kdo-(2->6)-lipid IVA + ADP + H(+) [RHEA:74271]
  Location: Cell inner membrane; Peripheral membrane protein; Cytoplasmic side
  Evidence for the pathway: by sequence model

Pathway: LPS core biosynthesis (bacterial outer membrane biogenesis) in Vibrio vulnificus (strain YJ016).
